Curated chemical-gene interactions, Comparative Toxicogenomics Database
Organism: Sinosolenaia oleivora

The compound results in decreased expression of mRNA:
- CLCA1, CYP2J6, CYP2U1, HSC70, HSPA12B, KCNC1, PRDX2, TRPM2, TXN (PMID 39481765)

The compound results in increased expression of mRNA:
- AQP4, AQP8, CASP9, CYP2D26, CYP3A28, CYP3A4, NFE2L2, SLC18A3 (PMID 39481765)

The compound results in increased activity of protein:
- CAT, GPT (PMID 39481765)

The compound affects the expression of mRNA:
- HSPA12A (PMID 39481765)

Effects on cell and tissue processes:
- the compound results in increased acid phosphatase activity, in Hepatopancreas (PMID 39481765)
- the compound results in increased apoptotic process, in Hepatopancreas (PMID 39481765)
- the compound results in increased catalase activity, in Hepatopancreas (PMID 39481765)
- [the compound results in increased catalase activity] which results in increased activity of CAT protein, in Hepatopancreas (PMID 39481765)
- the compound results in increased L-alanine:2-oxoglutarate aminotransferase activity, in Hepatopancreas (PMID 39481765)
- [the compound results in increased L-alanine:2-oxoglutarate aminotransferase activity] which results in increased activity of GPT protein, in Hepatopancreas (PMID 39481765)
- the compound results in increased L-aspartate:2-oxoglutarate aminotransferase activity, in Hepatopancreas (PMID 39481765)
- the compound results in increased lipid oxidation, in Hepatopancreas (PMID 39481765)
- [the compound results in increased lipid oxidation] which results in increased abundance of Malondialdehyde, in Hepatopancreas (PMID 39481765)
- the compound results in increased superoxide dismutase activity, in Hepatopancreas (PMID 39481765)

Compound: Ammonia (MeSH D000641)
